3-phenylpropanoate degradation in Serratia proteamaculans (strain 568)

Class: Aromatic compound metabolism

Member: 4-hydroxy-2-oxovalerate aldolase, gene mhpE (Spro_3025), UniProt A8GG86, EC 4.1.3.39
  (S)-4-hydroxy-2-oxopentanoate = acetaldehyde + pyruvate [RHEA:22624]
  Evidence for the pathway: by sequence model
